Toll-like receptor signaling pathway (through ECSIT, MEKK1, MKKs, p38 cascade) ( Toll-like receptor signaling pathway (through ECSIT, MEKK1, MKKs, p38 cascade) )
Source: INOH, through Pathway Commons. Organism: Homo sapiens.
These relations were computed from reaction records, so a cited paper may support only one of the underlying steps. Where INOH names a whole class, such as kinases, every member is listed, tested or not.

Network:
lipopolysaccharide affects CD14 [PMID 10223745, 10975854, 12057914, 12176910, 14609719, 15135313 and 15 more]; LBP [PMID 14609719, 20699433, 35811015]; LY96 [PMID 14609719, 26037075]; TLR4 [PMID 10835634, 12176910, 12575980, 12848851, 14609719, 15665042 and 88 more].
IRAK4 changes the state of IRAK1 [PMID 8599092, 10217414, 11923871, 11960013, 12217523, 12297423 and 11 more].
IRAK4 controls phosphorylation of IRAK1 [PMID 11960013, 12217523, 12620219, 12721283, 12893815, 14625308 and 5 more].
Found in complexes with one another: IRAK1, IRAK4, MYD88, TLR4, TOLLIP, TRAF6 [PMID 10465784, 12217523, 12496252, 12620219, 12893815].
Found in complexes with one another: IRAK1, MAP3K7, TAB1, TAB2, TRAF6 [PMID 11460167, 12242293, 12620219, 14687659, 14743216, 15125833 and 4 more].
Found in complexes with one another: ECSIT, IRAK1, MAP3K1, TRAF6 [PMID 10465784, 17344420].
Found in complexes with one another: CD14, LBP, LY96, TLR4 [PMID 12360211, 14609719, 14681455, 19252480, 33576548, 34180006].

Genes (14): CD14, ECSIT, IRAK1, IRAK4, LBP, LY96, MAP3K1, MAP3K7, MYD88, TAB1, TAB2, TLR4, TOLLIP, TRAF6
Small molecules (1): lipopolysaccharide